Regulon: ilvY regulon
Species: Escherichia coli str. K-12 substr. MG1655
Database: Abasy Atlas
Regulator gene: b3773, DNA-binding transcriptional dual regulator IlvY

Activated targets (1):
- ilvC (b3774), ketol-acid reductoisomerase (NADP(+)): strong evidence

Repressed targets (1):
- ilvY (b3773), IlvY DNA-binding transcriptional dual regulator: strong evidence
